Boolean model of growth signaling, cell cycle and apoptosis predicts the molecular mechanism of aberrant cell cycle progression driven by hyperactive PI3K
Boolean model of growth signaling, cell cycle and apoptosis predicts the molecular mechanism of aberrant cell cycle progression driven by hyperactive PI3K. Herbert Sizek, et al. PLoS Comput Biol. 2019 Mar;15(3):e1006402. PMC6436762, F1

(A) Feed-forward network of interactions from growth receptors to PI3K and AKT1 (detailed description of molecular mechanisms in Methods & Model). Box 1: AKT1 activates the mTORC1 pathway, driving volume growth; box 2: AKT1 blocks the GSK3β pathway responsible for dampening cell cycle entry and survival signaling; box 3: AKT1 blocks the FoxO transcription factors that drive expression of anti-proliferative and pro-apoptotic genes; box 4: AKT1 promotes cell survival by keeping the pro-apoptotic protein BAD in check. (B) The mTORC1 pathway feeds back to dampen PI3K → AKT1 signaling by mediating the degradation of insulin receptor substrates (red arrows), aiding the cytoplasmic translocation of PTEN (purple arrows) and dampening mTORC2 activation (orange arrows).

Text mining of the figure suggests these Homo sapiens genes: INSR, IRS1, PDK1, TSC2, AKT1, PTEN, BAD, RHEB, EIF4E, MCL1
Text mining of the figure suggests these Mus musculus genes: Igf1, Insr, Irs1, Pdk1, Tsc2, Akt1, Pten, Bad, Rheb, Myc, Eif4e, Mcl1
